Complex: Calcineurin-Calmodulin complex, alpha-R2 variant
Organism: Homo sapiens
Complex Portal accession: CPX-1048
Also called: PP2BA-CANB2-CALM complex; Protein phosphatase 2B complex; Protein phosphatase 3 complex; PP2B complex; CnA-CnB-Calm complex; CALM1:PPP3CA:PPP3R2; CALM2:PPP3CA:PPP3R2; CALM3:PPP3CA:PPP3R2
Assembly: Heterotrimer

A calcium-dependent, calmodulin-stimulated protein phosphatase complex that is activated by elevated cytoplasmic calcium ion concentrations. Important for many cellular activities such as homeostasis, angiogenesis, myogenesis, adipogenesis, osteogenesis, chondrocyte differentiation, cardiovascular system development, pancreatic beta-cell proliferation, hair follicle cell differentiation and remodeling, and activities of cells of the immune. Plays a pivotal role during nervous system development and in various functions of mature central and peripheral nervous system. Regulates the NFAT signaling cascade by binding to and dephosphorylating NFAT leading to nuclear translocation of this larger complex and increasing the DNA-binding affinity of the NFAT family of transcription factors. Calcineurin also promotes nuclear retention of NFAT by masking nuclear export signals (NES) and preventing NES-dependent nuclear export. Altered calcineurin-NFAT activation can mediate both neuroprotective and neurodegenerative signals and is linked to pathological features of neurodegenerative diseases such as amyotrophic lateral sclerosis, Huntingtons, Parkinsons, and Alzheimers diseases. Modulates Ca2+-dependent inactivation (CDI) of voltage-gated L-type Ca2+ channels. CDI is initiated by Ca2+ binding to channel-associated calmodulin and subsequent activation of calcineurin, which is targeted to L channels by the A-kinase-anchoring protein AKAP5 (CPX-674). Channel activity is activated by phosphorylation of AKAP5-bound Protein Kinase A.

Properties: Calcineurin substrates share a recognition sequence of the formula PxIxIT. At low calcium concentrations, the catalytic subunit (CnA) PPP3CA exists in an inactive state, where the autoinhibitory domain (AID) binds to the active-site cleft of the catalytic domain. Upon an increase in calcium concentration the regulatory subunits Calcineurin B (PPP3R1) and Calmodulin each bind four calcium ions causing a conformational change of the regulatory domain of CnA which leads to activation of the phosphatase.

Gene Ontology: calmodulin-dependent protein phosphatase activity (GO:0033192); cytosol (GO:0005829); positive regulation of calcineurin-NFAT signaling cascade (GO:0070886); calcineurin complex (GO:0005955); negative regulation of calcium ion import across plasma membrane (GO:1905949)

Components:
- iron(3+) (CHEBI:29034), 1 copy
- zinc(2+) (CHEBI:29105), 1 copy
- calcium(2+) (CHEBI:29108), 8 copies
- PPP3CA (Protein phosphatase 3 catalytic subunit alpha, UniProt Q08209), 1 copy
- PPP3R2 (Calcineurin subunit B type 2, UniProt Q96LZ3), 1 copy
- one of CALM1 (Calmodulin-1, UniProt P0DP23), CALM2 (Calmodulin-2, UniProt P0DP24), CALM3 (Calmodulin-3, UniProt P0DP25), 1 copy

EC: 3.1.3.16
Rhea reactions: RHEA:20629, RHEA:47004
PDB structures: 4q5u, 2w73, 2r28, 2jzi
Evidence: biological system reconstruction evidence based on inference from background scientific knowledge used in manual assertion (ECO:0005547)
References: PMID 11123943, PMID 17640527, PMID 9660947, PMID 22688515, PMID 22343722, PMID 15757646, PMID 27597899, PMID 8631904, PMID 18296442, PMID 11015619, PMID 25144868, PMID 19404396, PMID 18384083